Enterobacterial common antigen biosynthesis in Enterobacter sp. (strain 638)

Class: Bacterial outer membrane biogenesis

Member: UDP-N-acetyl-D-mannosaminuronic acid transferase, gene wecG (Ent638_3993), UniProt A4WG18, EC 2.4.1.180
  UDP-N-acetyl-alpha-D-mannosaminouronate + N-acetyl-alpha-D-glucosaminyl-di-trans,octa-cis-undecaprenyl diphosphate = beta-D-ManNAcA-(1->4)-alpha-D-GlcNAc-di-trans,octa-cis-undecaprenyl diphosphate + UDP + H(+) [RHEA:28366]
  Evidence for the pathway: by sequence model
